Reaction: L-lysine (MNXM1364268) [side 1] + 2 Na(+) (MNXM27) [side 1] + chloride (MNXM735978) [side 1] = L-lysine (MNXM1364268) [side 2] + 2 Na(+) (MNXM27) [side 2] + chloride (MNXM735978) [side 2]
Mass and charge balanced. Transport between compartments.
Compounds:
- L-lysine (MNXM1364268; chebi:32551), C6H15N2O2, charge 1, SMILES [NH3+]CCCC[C@H]([NH3+])C(=O)[O-]
- Na(+) (MNXM27; chebi:29101), Na, charge 1, SMILES [Na+]
- chloride (MNXM735978; chebi:17996), Cl, charge -1, SMILES [Cl-]

The same reaction in each source database:
- BiGG: Chloride [cytosol] + L-Lysine [cytosol] + 2 Sodium [cytosol] = Chloride [extracellular] + L-Lysine [extracellular] + 2 Sodium [extracellular]
- Rhea: L-lysine(out) + chloride(out) + 2 Na(+)(out) = L-lysine(in) + chloride(in) + 2 Na(+)(in)
- VMH: 2 Sodium [extracellular] + L-lysine [extracellular] + Chloride [extracellular] => 2 Sodium [cytosol] + L-lysine [cytosol] + Chloride [cytosol]

Names: Transport of L-Lysine into the intestinal cells by ATB0 transporter

Source identifiers: BiGG LYSATB0tc, Rhea 71347, VMH LYSATB0tc
MetaNetX MNXR101255
